A human gene variant entry

Variations
mutations; OmimVar: 613815

Networks
Steroid hormone biosynthesis (nt06019)

Diseases
Congenital adrenal hyperplasia (H00216)

Name of this variant: CYP21A2 deficiency
KEGG variant 1589v1, Homo sapiens
Type: Loss of function
Gene: CYP21A2  cytochrome P450 family 21 subfamily A member 2

References
New MI et al. Genotype-phenotype correlation in 1,507 families with congenital adrenal hyperplasia owing to 21-hydroxylase deficiency. Proc Natl Acad Sci U S A 110:2611-6 (2013) PMID:23359698
